Organism: Homo sapiens
Category: Drug Action

## Compounds and other labels in the diagram
Tamsulosin

Pathway: Tamsulosin Drug Metabolism Action Pathway (PW144818)